A KEGG ortholog group

[Functional classification]
* KEGG Orthology (KO) > Not Included in Pathway or Brite > Unclassified: genetic information processing > Transcription

The ortholog described above: protein IFH1
KEGG ortholog K21627
Symbol: IFH1

[Genes in model organisms]
* Saccharomyces cerevisiae (budding yeast): IFH1

[References]
* Kleinschmidt M et al. The yeast CPC2/ASC1 gene is regulated by the transcription factors Fhl1p and Ifh1p. Curr Genet 49:218-28 (2006) PMID:16402205
* Cherel I and Thuriaux P. The IFH1 gene product interacts with a fork head protein in Saccharomyces cerevisiae. Yeast 11:261-70 (1995) PMID:7785326
